Signaling pathway of PNPLA3-I148M-induced activation of LX-2 cells
PNPLA3-I148M Variant Promotes the Progression of Liver Fibrosis by Inducing Mitochondrial Dysfunction. Yusong Gou, et al. Int J Mol Sci. 2023 Jun;24(11). PMC10253263, F6

Schematic diagram of the signaling pathway of PNPLA3-I148M-induced activation of LX-2 cells. In the presence of PNPLA3-I148M, the expression of the cholesterol efflux protein ABCG1 was significantly reduced, leading to the accumulation of FC in LX-2 cells and the disruption of mitochondrial cholesterol homeostasis. The diminished mitochondrial function and structural damage further promoted the activation of LX-2 cells and increased the expression of fibrosis-related factors, which may be a key mechanism of PNPLA3-I148M leading to the progression of liver fibrosis. Upward arrows indicate upregulation and downward arrows indicate downregulation

Text mining of the figure suggests these Homo sapiens genes: PNPLA3, ABCG1, COL3A1, MMP2, TIMP1, TIMP2, MFN2, SOD1
